Complex: Carboxypeptidase N
Organism: Homo sapiens
Source: CORUM
Cell line: blood plasma
Purification: molecular sieving
Reference: PMID 6750606
Synonyms: Kininase I; Arginine carboxypeptidase
Functions: carboxypeptidase activity; bradykinin catabolic process

Subunits (2):
- CPN1 (carboxypeptidase N subunit 1): Carboxypeptidase N catalytic chain
- CPN2 (carboxypeptidase N subunit 2): Carboxypeptidase N subunit 2
